UGT2A3 (Homo sapiens): relations recorded in Comparative Toxicogenomics Database
Pathway Commons computed the links between genes from records about chemicals. Many just mean that two genes share a chemical or a treatment in the cited papers.

UGT2A3 has its expression controlled by BMP4 [PMID 34480604]; EGF [PMID 34480604]; FGF1 [PMID 34480604]; FGF2 [PMID 34480604]; FGF9 [PMID 34480604]; HGF [PMID 34480604]; INHBA [PMID 34480604]; WNT3A [PMID 34480604].
UGT2A3 is affected by Arsenic [PMID 25304211]; CGP 52608 [PMID 28238834]; CHIR 99021 [PMID 34480604]; L-ascorbic acid [PMID 34480604]; L-ascorbic acid 2-phosphate [PMID 34480604]; XAV939 [PMID 34480604]; aflatoxin B1 [PMID 27153756]; arotinoid acid [PMID 34480604]; benzo[a]pyrene [PMID 21632981, 32234424, 33411230]; bisphenol A [PMID 30903817]; chenodeoxycholic acid [PMID 27174168]; cisplatin [PMID 27392435]; cortisol [PMID 34480604]; cyclosporin A [PMID 20106945, 25562108, 27989131]; dicrotophos [PMID 28302478]; ethanol [PMID 31059573]; methyl methanesulfonate [PMID 23649840]; paracetamol [PMID 29067470, 29246445]; perfluorononanoic acid [PMID 32588087]; pyrrolizidine alkaloid [PMID 26100227]; quercetin [PMID 21632981]; senecionine [PMID 26100227]; valproic acid [PMID 29154799].
UGT2A3 is in a complex with RORA.